# Catalase complex
Organism: Homo sapiens
Complex Portal accession: CPX-4742
Assembly: Homotetramer

A heme-binding peroxidase that reduces hydrogen peroxide to water and oxygen thus protecting cells from its toxic effects. Protects hemoglobin by removing over half of the hydrogen peroxide generated in erythrocytes.

Properties: Also binds NADH, NADP+ and NAD+ with descending affinity but has strongest affinity for NADPH. Forms three, alternative conformations, known as compounds I, II and III. Compound I is an oxoferryl porphyrin cation radical formed as intermediate of the typical catalase reduction of 2x H2O2 to 2x H2O + O2. Compound II is inactive and generated in a one-electron reduction process. In the presence of another one-electron donor, Compound II will return to a resting state. But in presence of a H2O2 molecule, Compound II will be transformed to another inactive intermediate, compound III. Then, compound III goes back to a resting state or leads to the inactivation of the catalase. At higher H2O2 concentrations, NADPH prevents the generation of Compound II by participating in a two-electron reduction process. Molecular weight approximately 240 kD

Gene Ontology: peroxisome (GO:0005777); catalase activity (GO:0004096); cellular detoxification of hydrogen peroxide (GO:0061692); hydrogen peroxide catabolic process (GO:0042744); catalase complex (GO:0062151)

Components:
- NADPH (CHEBI:16474), 4 copies
- heme (CHEBI:30413), 4 copies
- CAT (Catalase, UniProt P04040), 4 copies

Disease: Acatalasemia [EFO:0004144]: a congenital disorder resulting from a deficiency in erythrocyte catalase, an enzyme responsible for the breakdown of hydrogen peroxide.
EC: 1.11.1.6
Reactome: R-HSA-76028
PDB structures: 1qqw, 1dgh, 1dgg, 1dgb, 1f4j, 1dgf
Evidence: physical interaction evidence used in manual assertion (ECO:0000353); intact:EBI-3926190
References: PMID 18379038, PMID 19479899, PMID 28384098, PMID 10656833, PMID 21904028